Curated chemical-gene interactions, Comparative Toxicogenomics Database
Organism: Mus musculus

The compound binds to protein:
- Clk3 (PMID 21615147)

Interactions in context:
- the compound inhibits the reaction [CLK1 protein results in increased phosphorylation of SRSF7 protein] (PMID 21615147)

Compound: ((5Z)5-(1,3-benzodioxol-5-yl)methylene-2-phenylamino-3,5-dihydro-4H-imidazol-4-one) (MeSH C578491)
